MNXR130106: alcohol dehydrogenase (NADP(+))

Reaction: 2-formylbenzoate + 2 H(+) + NADPH = 2-(Hydroxymethyl)benzoic acid + NADP(+)
Mass and charge balanced.
Compounds:
- 2-formylbenzoate (MNXM1883; chebi:58203), C8H5O3, charge -1, SMILES O=CC1=CC=CC=C1C(=O)[O-]
- H(+) (MNXM1; mnx:PROTON), H, charge 1, SMILES [H+]
- NADPH (MNXM738702; chebi:57783), C21H26N7O17P3, charge -4, SMILES NC(=O)C1=CN([C@@H]2O[C@H](COP(=O)([O-])OP(=O)([O-])OC[C@H]3O[C@@H](N4C=NC5=C4N=CN=C5N)[C@H](OP(=O)([O-])[O-])[C@@H]3O)[C@@H](O)[C@H]2O)C=CC1
- 2-(Hydroxymethyl)benzoic acid (MNXM34720; keggC:C10804), C8H8O3, charge 0, SMILES O=C(O)C1=C(CO)C=CC=C1
- NADP(+) (MNXM5; chebi:58349), C21H25N7O17P3, charge -3, SMILES NC(=O)C1=CC=C[N+]([C@@H]2O[C@H](COP(=O)([O-])OP(=O)([O-])OC[C@H]3O[C@@H](N4C=NC5=C4N=CN=C5N)[C@H](OP(=O)([O-])[O-])[C@@H]3O)[C@@H](O)[C@H]2O)=C1
EC numbers: 1; 1.1.1; 1.1.1.2 (alcohol dehydrogenase (NADP(+))); 1.1.1.co; 1.1.1.n11 (succinic semialdehyde reductase)

The same reaction in each source database:
- MetaCyc RXN-18386: 2-ethylbenzoate + NADP+ <=> 2-formylbenzoate + NADPH + H+
- SABIO-RK 10860: H+ + NADPH + 2-Carboxybenzaldehyde = NADP+ + 2-(Hydroxymethyl)benzoic acid
- ModelSEED rxn47654: NADP + 2-Hydroxymethylbenzoic acid = NADPH + H+ + o-Formylbenzoic acid
